Text mining of the figure suggests these Homo sapiens genes: VCAM1, XBP1, EIF2A, ATF6, IRF1, ICAM1
Text mining of the figure suggests these Mus musculus genes: Xbp1, Eif2a, Atf6, Irf1

Caption: Schematic of a mechanosensitive pathway whereby low magnitude SS acts through the ER stress response pathways XBP1 and eIF2α to promote IRF-1-mediated VCAM-1 expression and VLA-4-dependent monocyte adhesion.
Paper: Atherosusceptible Shear Stress Activates Endoplasmic Reticulum Stress to Promote Endothelial Inflammation. Keith A. Bailey, et al. Sci Rep. 2017;7:8196. PMC5557756, F7
Pathway figure: Schematic of a mechanosensitive pathway whereby low magnitude SS acts through the ER stress response pathways XBP1 and eIF2A to promote IRF-1-mediated VCAM-1 expression and VLA-4-dependent monocyte adhesion
